Data on one enzyme class from the literature (BRENDA)

Natural substrates and products:
- very poor substrates: D-proline, glycine, no substrate: L-serine; Pseudomonas fluorescens, Streptomyces coelicolor, Streptomyces coelicolor A(3)2, Pseudomonas fluorescens ATCC BAA-4770 [Thomas 2002]
- (L-prolyl)adenylate + holo-[L-prolyl-carrier protein] -> AMP + L-prolyl-[L-prolyl-carrier protein]; Pseudomonas fluorescens, Streptomyces coelicolor, Streptomyces coelicolor A(3)2, Pseudomonas fluorescens ATCC BAA-4770 [Thomas 2002]
- ATP + L-proline + holo-[L-prolyl-carrier protein] -> AMP + diphosphate + L-prolyl-[L-prolyl-carrier protein]; Pseudomonas fluorescens, Streptomyces coelicolor, Streptomyces coelicolor A(3)2, Pseudomonas fluorescens ATCC BAA-4770 [Thomas 2002]
- ATP + L-proline -> diphosphate + (L-prolyl)adenylate; Pseudomonas fluorescens, Streptomyces coelicolor, Streptomyces coelicolor A(3)2, Pseudomonas fluorescens ATCC BAA-4770 [Thomas 2002]

Substrates and products:
- very poor substrates: D-proline, glycine, no substrate: L-serine, pyrrolyl-2-carboxylate; Pseudomonas fluorescens, Streptomyces coelicolor, Streptomyces coelicolor A(3)2, Pseudomonas fluorescens ATCC BAA-4770 [Thomas 2002]
- ATP + L-proline + holo-[L-prolyl-carrier protein PltL] -> AMP + diphosphate + L-prolyl-[L-prolyl-carrier protein PltL]; Pseudomonas fluorescens, Streptomyces coelicolor [Thomas 2002]

KM:
- 0.51 mM for L-proline (pH 7.5, 25°C); Pseudomonas fluorescens [Thomas 2002]
- 1.54 mM for L-proline (pH 7.5, 25°C); Streptomyces coelicolor [Thomas 2002]

kcat:
- 2.8 s-1 for L-proline (pH 7.5, 25°C); Streptomyces coelicolor [Thomas 2002]
- 5.5 s-1 for L-proline (pH 7.5, 25°C); Pseudomonas fluorescens [Thomas 2002]

Function:
- physiological function (involved in biosynthesis of prodigiosin. PigI is presumed to adenylate proline and transfer the prolyl group to PigG. The prolyl-PigG is then oxidized by PigA); Serratia sp. ATCC 39006 [Harris 2004]
- physiological function (involved in the undecylprodigiosin and pyoluteorin biosynthetic pathways, enzyme catalyses the activation of L-proline to an adenylate form, followed by its transfer to the 4'-phosphopantheine moiety of an L-prolyl-carrier protein); Pseudomonas fluorescens, Streptomyces coelicolor [Thomas 2002]

pH optimum:
- 7.5 (assay at); Pseudomonas fluorescens, Streptomyces coelicolor [Thomas 2002]

Temperature optimum:
- 25 °C (assay at); Pseudomonas fluorescens, Streptomyces coelicolor [Thomas 2002]

Crystal structure:
- to 2.0 A resolution, space group P1 with unit-cell parameters a = 51.2, b = 62.8, c = 91.3 A, alpha = 105.1°, beta = 90.1°, gamma = 92.2°; Serratia sp. FS14 [Han 2014]

Cloning:
- expression in Escherichia coli; Serratia sp. FS14, Pseudomonas fluorescens, Streptomyces coelicolor [Han 2014, Thomas 2002]

Purification:
- recombinant protein; Pseudomonas fluorescens, Streptomyces coelicolor [Thomas 2002]

Enzyme: EC 6.2.1.53: L-proline-[L-prolyl-carrier protein] ligase.
MetaCyc pathways: apratoxin A biosynthesis; brominated pyrroles biosynthesis; clorobiocin biosynthesis; fumitremorgin C biosynthesis; malbrancheamide biosynthesis; prodigiosin biosynthesis; pyoluteorin biosynthesis; pyrrolomycin biosynthesis; streptorubin B biosynthesis
KEGG pathways: Biosynthesis of secondary metabolites; Novobiocin biosynthesis
Protein:
- Serratia sp. FS14 [Han 2014]
- pigI (Q5W263); Serratia sp. ATCC 39006 [Harris 2004]
- pltF (Q4KCY5); Pseudomonas fluorescens, Pseudomonas fluorescens ATCC BAA-4770, Streptomyces coelicolor, Streptomyces coelicolor A(3)2 [Thomas 2002]
Names used:
- L-prolyl-AMP ligase; Pseudomonas fluorescens, Streptomyces coelicolor [Thomas 2002]
- PigI; Serratia sp. ATCC 39006 [Harris 2004]
- pltF; Pseudomonas fluorescens [Thomas 2002]
- SC3F7.11; Streptomyces coelicolor [Thomas 2002]

References:
[Han 2014] Han, N.; Ran, T.; Lou, X.; Gao, Y.; He, J.; Tang, L.; Xu, D.; Wang, W. Expression, crystallization and preliminary crystallographic data analysis of PigI, a putative l-prolyl-AMP ligase from the prodigiosin synthetic pathway in Serratia (2014), Acta Crystallogr. Sect. F, 70, 624-627 .
[Thomas 2002] Thomas, M.; Burkart, M.; Walsh, C. Conversion of L-proline to pyrrolyl-2-carboxyl-S-PCP during undecylprodigiosin and pyoluteorin biosynthesis (2002), Chem. Biol., 9, 171-184 .
[Harris 2004] Harris, A.; Williamson, N.; Slater, H.; Cox, A.; Abbasi, S.; Foulds, I.; Simonsen, H.; Leeper, F.; Salmond, G. The Serratia gene cluster encoding biosynthesis of the red antibiotic, prodigiosin, shows species- and strain-dependent genome context variation (2004), Microbiology, 150, 3547-3560 .